Lipoprotein (cpd11959) in ModelSEED biochemistry

formula C19H35NO2R2S, charge 0, mass 343.0

KEGG C01834; BiGG lpp

Formed in:
- applipoprotein + phosphatidylethanolamine dihexadecanoyl <=> H+ + Lipoprotein + 2-Acyl-sn-glycero-3-phosphoethanolamine (n-C16:0) (rxn08119)
- applipoprotein + Phosphatidylglycerol dihexadecanoyl <=> H+ + Lipoprotein + 2-Acyl-sn-glycero-3-phosphoglycerol hexadecanoyl (rxn08120)